PIK3C3 (Homo sapiens): relations recorded in PathBank
Pathway Commons derived these pairs by rule from the database's reactions. Any PMIDs belong to those reactions, and may not test the pair.

PIK3C3 catalyses a step that follows the step catalysed by SYNJ1.
PIK3C3 catalyses a step that precedes the step catalysed by PIP5K1A [PMID 7624799, 7628435, 7713498, 8246984, 9043658, 9113989 and 8 more].